sodium arsenite (part 17 of 23)
Mus musculus, Comparative Toxicogenomics Database, MeSH C017947

- [sodium arsenite results in increased abundance of Arsenic] which results in increased DNA modification, in Urine (PMID 36689145)
- [[sodium arsenite results in increased abundance of Arsenic] which results in increased DNA modification] which results in increased abundance of 8-Hydroxy-2'-Deoxyguanosine, in Urine (PMID 36689145)
- sodium arsenite results in increased DNA modification, in Liver (PMID 25367288)
- [sodium arsenite results in increased DNA modification] which results in increased abundance of 8-Hydroxy-2'-Deoxyguanosine, in Liver (PMID 25367288)
- [sodium arsenite results in increased abundance of Arsenic] which results in decreased DNA replication, in Leydig Cells, Cell Line (PMID 35714946)
- [sodium arsenite results in increased abundance of Arsenic] which results in decreased DNA replication, in Sertoli Cells, Cell Line (PMID 35714946)
- Folic Acid inhibits the reaction [[sodium arsenite affects dopamine metabolic process] which results in decreased abundance of Dopamine], in Cerebellum (PMID 39720976)
- sodium arsenite affects dopamine metabolic process, in Cerebellum (PMID 39720976)
- [sodium arsenite affects dopamine metabolic process] which results in decreased abundance of Dopamine, in Cerebellum (PMID 39720976)
- Dietary Fats promotes the reaction [sodium arsenite affects drinking behavior] (PMID 29755549)
- sodium arsenite affects drinking behavior (PMID 29755549, 30195209)
- [sodium arsenite co-treated with Dietary Fats] results in decreased drinking behavior (PMID 28593471)
- [sodium arsenite co-treated with Streptozocin] affects drinking behavior (PMID 39675543)
- [sodium arsenite co-treated with Sulfur Dioxide] affects drinking behavior (PMID 30195209)
- sodium arsenite promotes the reaction [Dietary Fats affects drinking behavior] (PMID 29755549)
- sodium arsenite results in decreased drinking behavior (PMID 28593471)
- sodium arsenite results in decreased D-serine biosynthetic process, in Hippocampus (PMID 31712840)
- sodium arsenite results in decreased energy homeostasis, in Tissues (PMID 25610880)
- [sodium arsenite results in decreased histone H3-K4 trimethylation] which results in increased epigenetic regulation of gene expression, in Skin (PMID 35364107)
- [[sodium arsenite results in decreased histone H3-K4 trimethylation] which results in increased epigenetic regulation of gene expression] which results in increased negative regulation of DNA-templated transcription, in Skin (PMID 35364107)
- [[[sodium arsenite results in decreased histone H3-K4 trimethylation] which results in increased epigenetic regulation of gene expression] which results in increased negative regulation of DNA-templated transcription] which affects the expression of TRP73, in Skin (PMID 35364107)
- [sodium arsenite results in increased negative regulation of histone H3-K27 trimethylation] which results in increased epigenetic regulation of gene expression, in Skin (PMID 35364107)
- [[sodium arsenite results in increased negative regulation of histone H3-K27 trimethylation] which results in increased epigenetic regulation of gene expression] which results in increased positive regulation of DNA-templated transcription, in Skin (PMID 35364107)
- [[[sodium arsenite results in increased negative regulation of histone H3-K27 trimethylation] which results in increased epigenetic regulation of gene expression] which results in increased positive regulation of DNA-templated transcription] which affects the expression of CXCL2, in Skin (PMID 35364107)
- [[[sodium arsenite results in increased negative regulation of histone H3-K27 trimethylation] which results in increased epigenetic regulation of gene expression] which results in increased positive regulation of DNA-templated transcription] which affects the expression of IL1A, in Skin (PMID 35364107)
- [[[sodium arsenite results in increased negative regulation of histone H3-K27 trimethylation] which results in increased epigenetic regulation of gene expression] which results in increased positive regulation of DNA-templated transcription] which affects the expression of IL1B, in Skin (PMID 35364107)
- [[[sodium arsenite results in increased negative regulation of histone H3-K27 trimethylation] which results in increased epigenetic regulation of gene expression] which results in increased positive regulation of DNA-templated transcription] which affects the expression of TNF, in Skin (PMID 35364107)
- [[[sodium arsenite results in increased negative regulation of histone H3-K27 trimethylation] which results in increased epigenetic regulation of gene expression] which results in increased positive regulation of DNA-templated transcription] which affects the expression of TRP73, in Skin (PMID 35364107)
- ferulic acid inhibits the reaction [[sodium arsenite results in increased abundance of Arsenic] which results in decreased epithelial cell-cell adhesion], in Colon, Mucous Membrane (PMID 38881217)
- [sodium arsenite results in increased abundance of Arsenic] which results in decreased epithelial cell-cell adhesion, in Colon, Mucous Membrane (PMID 38881217)
- sodium arsenite inhibits the reaction [[EPO protein co-treated with KITL protein] results in increased erythrocyte differentiation], in Bone Marrow, Hematopoietic Stem Cells (PMID 35961411)
- sodium arsenite results in decreased erythrocyte differentiation, in Bone Marrow, Hematopoietic Stem Cells (PMID 35961411)
- salvin inhibits the reaction [sodium arsenite affects erythrocyte homeostasis], in Blood (PMID 29854073)
- sodium arsenite affects erythrocyte homeostasis, in Blood (PMID 29854073)
- sodium arsenite affects excretion, in Urine (PMID 24218229)
- [[sodium arsenite results in increased abundance of Arsenic] which affects exocytosis] which affects paracrine signaling, in Muscle, Skeletal, Cells, Cultured, Extracellular Vesicles (PMID 37527016)
- [sodium arsenite co-treated with Dietary Fats] affects fatty acid metabolic process, in Adipose Tissue (PMID 36801214)
- sodium arsenite affects feeding behavior (PMID 30195209)
- [sodium arsenite co-treated with Dietary Fats] affects feeding behavior (PMID 29755549)
- [sodium arsenite co-treated with Sulfur Dioxide] affects feeding behavior (PMID 30195209)
- Folic Acid inhibits the reaction [[sodium arsenite affects mitotic cell cycle process] which results in decreased G2/M transition of mitotic cell cycle], in Cerebellum (PMID 39720976)
- [sodium arsenite affects mitotic cell cycle process] which results in decreased G2/M transition of mitotic cell cycle, in Cerebellum (PMID 39720976)
- Folic Acid inhibits the reaction [[sodium arsenite affects gamma-aminobutyric acid metabolic process] which results in decreased abundance of gamma-Aminobutyric Acid], in Cerebellum (PMID 39720976)
- sodium arsenite affects gamma-aminobutyric acid metabolic process, in Cerebellum (PMID 39720976)
- [sodium arsenite affects gamma-aminobutyric acid metabolic process] which results in decreased abundance of gamma-Aminobutyric Acid, in Cerebellum (PMID 39720976)
- sodium arsenite results in decreased glucose homeostasis, in Serum (PMID 26876454)
- [sodium arsenite results in decreased glucose homeostasis] which results in increased abundance of Blood Glucose, in Serum (PMID 26876454)
- sodium arsenite results in increased glucose homeostasis, in Blood (PMID 25610880)
- [sodium arsenite results in increased glucose homeostasis] which results in decreased abundance of Blood Glucose, in Blood (PMID 25610880)
- [andrographolide co-treated with Polylactic Acid-Polyglycolic Acid Copolymer] inhibits the reaction [sodium arsenite results in increased glutathione biosynthetic process], in Liver (PMID 26485141)
- andrographolide inhibits the reaction [sodium arsenite results in increased glutathione biosynthetic process], in Liver (PMID 26485141)
- coenzyme Q10 inhibits the reaction [sodium arsenite results in decreased glutathione biosynthetic process], in Brain (PMID 29948670)
- Melatonin inhibits the reaction [sodium arsenite results in decreased glutathione biosynthetic process], in Kidney (PMID 29763682)
- salvin inhibits the reaction [sodium arsenite results in decreased glutathione biosynthetic process], in Hepatocytes, Cells, Cultured (PMID 29854073)
- salvin inhibits the reaction [sodium arsenite results in decreased glutathione biosynthetic process], in Liver (PMID 29854073)
- sodium arsenite promotes the reaction [Dietary Fats results in decreased glutathione biosynthetic process], in Liver, Mitochondria (PMID 29755549)
- sodium arsenite promotes the reaction [Dietary Fats results in decreased glutathione biosynthetic process], in Erythrocytes, Mitochondria (PMID 28593471)
- sodium arsenite promotes the reaction [Dietary Fats results in decreased glutathione biosynthetic process], in Heart (PMID 29387111)
- sodium arsenite results in decreased glutathione biosynthetic process, in Liver (PMID 26485141, 29854073)
- sodium arsenite results in decreased glutathione biosynthetic process, in Testis (PMID 30278210)
- sodium arsenite results in decreased glutathione biosynthetic process, in Heart (PMID 29387111)
- sodium arsenite results in decreased glutathione biosynthetic process, in Cerebral Cortex (PMID 29204679)
- sodium arsenite results in decreased glutathione biosynthetic process, in Kidney (PMID 29763682)
- sodium arsenite results in decreased glutathione biosynthetic process, in Liver, Mitochondria (PMID 29755549)
- sodium arsenite results in decreased glutathione biosynthetic process, in Brain (PMID 29948670)
- sodium arsenite results in decreased glutathione biosynthetic process, in Erythrocytes, Mitochondria (PMID 28593471)
- sodium arsenite results in decreased glutathione biosynthetic process, in Hepatocytes, Cells, Cultured (PMID 29854073)
- sodium arsenite results in increased glutathione biosynthetic process, in Blood (PMID 26371860)
- sodium arsenite results in increased glutathione biosynthetic process, in Hippocampus (PMID 29204679)
- [Vitamin E co-treated with coenzyme Q10] inhibits the reaction [sodium arsenite results in decreased glutathione biosynthetic process], in Brain (PMID 29948670)
- Plant Extracts inhibits the reaction [sodium arsenite results in decreased glutathione derivative biosynthetic process], in Liver (PMID 24478546)
- sodium arsenite results in decreased glutathione derivative biosynthetic process, in Liver (PMID 24478546)
- Melatonin inhibits the reaction [sodium arsenite results in decreased glutathione-disulfide reductase (NADPH) activity], in Thymus Gland, Thymocytes, Cells, Cultured (PMID 39096306)
- sodium arsenite results in decreased glutathione-disulfide reductase (NADPH) activity, in Thymus Gland, Thymocytes, Cells, Cultured (PMID 39096306)
- Betaine inhibits the reaction [[sodium arsenite results in increased glutathione metabolic process] which results in decreased abundance of Glutathione], in Liver (PMID 36087182)
- Betaine inhibits the reaction [[sodium arsenite results in increased glutathione metabolic process] which results in increased abundance of Malondialdehyde], in Liver (PMID 36087182)
- Chlorogenic Acid inhibits the reaction [[sodium arsenite affects glutathione metabolic process] which results in decreased abundance of Glutathione], in Testis (PMID 33242462)
- [coenzyme Q10 co-treated with biochanin A co-treated with Phloretin] inhibits the reaction [[[sodium arsenite co-treated with Potassium Dichromate] affects glutathione metabolic process] which results in decreased abundance of Glutathione], in Brain (PMID 35547012)
- epigallocatechin gallate inhibits the reaction [sodium arsenite affects glutathione metabolic process], in Cells (PMID 28365685)
- epigallocatechin gallate inhibits the reaction [[sodium arsenite affects glutathione metabolic process] which results in decreased abundance of Glutathione], in Cells (PMID 28365685)
- epigallocatechin gallate inhibits the reaction [[[sodium arsenite results in increased abundance of Arsenic] which affects glutathione metabolic process] which results in decreased abundance of Glutathione], in Liver (PMID 31350662)
- epigallocatechin gallate inhibits the reaction [[[sodium arsenite results in increased abundance of Arsenic] which affects glutathione metabolic process] which results in decreased abundance of Glutathione], in Kidney (PMID 31350662)
- ferulic acid inhibits the reaction [[[sodium arsenite results in increased abundance of Arsenic] which affects glutathione metabolic process] which results in decreased abundance of Glutathione], in Colon (PMID 38881217)
- Folic Acid inhibits the reaction [[sodium arsenite affects glutathione metabolic process] which results in increased abundance of Glutathione], in Cerebellum (PMID 39720976)
- Melatonin inhibits the reaction [sodium arsenite affects glutathione metabolic process], in Thymus Gland, Thymocytes, Cells, Cultured (PMID 39096306)
- [Phloretin co-treated with biochanin A co-treated with coenzyme Q10] inhibits the reaction [[[sodium arsenite co-treated with Potassium Dichromate] affects glutathione metabolic process] which results in decreased abundance of Glutathione], in Liver (PMID 39177155)
- Phloretin inhibits the reaction [[[sodium arsenite results in increased abundance of Arsenic] which affects glutathione metabolic process] which results in decreased abundance of Glutathione], in Lung (PMID 33410021)
- [Plant Extracts co-treated with sodium arsenite] affects glutathione metabolic process, in Liver (PMID 27723467)
- [[Plant Extracts co-treated with sodium arsenite] affects glutathione metabolic process] which results in increased abundance of Glutathione, in Liver (PMID 27723467)
- Plant Extracts inhibits the reaction [sodium arsenite affects glutathione metabolic process], in Liver (PMID 24478546)
- Plant Extracts inhibits the reaction [[sodium arsenite affects glutathione metabolic process] which results in decreased abundance of Glutathione], in Liver (PMID 24478546)
- protocatechuic acid inhibits the reaction [[sodium arsenite affects glutathione metabolic process] which results in decreased abundance of Glutathione], in Cerebral Cortex (PMID 33497687)
- protocatechuic acid inhibits the reaction [[sodium arsenite affects glutathione metabolic process] which results in increased abundance of Glutathione Disulfide], in Cerebral Cortex (PMID 33497687)
- salvianolic acid A inhibits the reaction [[[sodium arsenite results in increased abundance of Arsenic] which affects glutathione metabolic process] which results in decreased abundance of Glutathione], in Tissues (PMID 37879473)
- Selenomethionine inhibits the reaction [sodium arsenite affects glutathione metabolic process], in Liver (PMID 24218229)
- sodium arsenite affects glutathione metabolic process, in Heart (PMID 18197399)
- sodium arsenite affects glutathione metabolic process, in Liver (PMID 24218229, 24478546, 26473898)
- sodium arsenite affects glutathione metabolic process, in Kidney (PMID 26473898)
- sodium arsenite affects glutathione metabolic process, in Corpus Striatum (PMID 32194376)
- sodium arsenite affects glutathione metabolic process, in Cells (PMID 28365685)
- sodium arsenite affects glutathione metabolic process, in Testis (PMID 33242462)
- sodium arsenite affects glutathione metabolic process, in Cerebral Cortex (PMID 32194376, 33497687)
- sodium arsenite affects glutathione metabolic process, in Leydig Cells, Cell Line (PMID 30207182)
- sodium arsenite affects glutathione metabolic process, in Sertoli Cells, Cell Line (PMID 30207182)
- sodium arsenite affects glutathione metabolic process, in Cerebellum (PMID 32194376, 39720976)
- sodium arsenite affects glutathione metabolic process, in Thymus Gland, Thymocytes, Cells, Cultured (PMID 39096306)
- [sodium arsenite affects glutathione metabolic process] which affects the abundance of Glutathione, in Cerebral Cortex (PMID 32194376)
- [sodium arsenite affects glutathione metabolic process] which results in decreased abundance of Glutathione, in Liver (PMID 24478546)
- [sodium arsenite affects glutathione metabolic process] which results in decreased abundance of Glutathione, in Cells (PMID 28365685)
- [sodium arsenite affects glutathione metabolic process] which results in decreased abundance of Glutathione, in Testis (PMID 33242462)
- [sodium arsenite affects glutathione metabolic process] which results in decreased abundance of Glutathione, in Cerebral Cortex (PMID 33497687)
- [sodium arsenite affects glutathione metabolic process] which results in increased abundance of Glutathione, in Liver (PMID 26473898, 28283972, 36557995)
- [sodium arsenite affects glutathione metabolic process] which results in increased abundance of Glutathione, in Kidney (PMID 26473898)
- [sodium arsenite affects glutathione metabolic process] which results in increased abundance of Glutathione, in Leydig Cells, Cell Line (PMID 30207182)
- [sodium arsenite affects glutathione metabolic process] which results in increased abundance of Glutathione, in Sertoli Cells, Cell Line (PMID 30207182)
- [sodium arsenite affects glutathione metabolic process] which results in increased abundance of Glutathione, in Corpus Striatum (PMID 32194376)
- [sodium arsenite affects glutathione metabolic process] which results in increased abundance of Glutathione, in Cerebellum (PMID 32194376, 39720976)
- [sodium arsenite affects glutathione metabolic process] which results in increased abundance of Glutathione Disulfide, in Cerebral Cortex (PMID 33497687)
- [sodium arsenite co-treated with Potassium Dichromate] affects glutathione metabolic process, in Brain (PMID 35547012)
- [sodium arsenite co-treated with Potassium Dichromate] affects glutathione metabolic process, in Liver (PMID 39177155)
- [[sodium arsenite co-treated with Potassium Dichromate] affects glutathione metabolic process] which results in decreased abundance of Glutathione, in Brain (PMID 35547012)
- [[sodium arsenite co-treated with Potassium Dichromate] affects glutathione metabolic process] which results in decreased abundance of Glutathione, in Liver (PMID 39177155)
- sodium arsenite inhibits the reaction [Dietary Fats affects glutathione metabolic process], in Liver (PMID 28283972)
- sodium arsenite inhibits the reaction [[Dietary Fats affects glutathione metabolic process] which results in decreased abundance of Glutathione], in Liver (PMID 28283972)
- [sodium arsenite results in increased abundance of Arsenic] which affects glutathione metabolic process, in Lung (PMID 33410021)
- [sodium arsenite results in increased abundance of Arsenic] which affects glutathione metabolic process, in Liver (PMID 31350662)
- [sodium arsenite results in increased abundance of Arsenic] which affects glutathione metabolic process, in Kidney (PMID 31350662)
- [sodium arsenite results in increased abundance of Arsenic] which affects glutathione metabolic process, in Colon (PMID 38881217)
- [sodium arsenite results in increased abundance of Arsenic] which affects glutathione metabolic process, in Tissues (PMID 37879473)
- [[sodium arsenite results in increased abundance of Arsenic] which affects glutathione metabolic process] which results in decreased abundance of Glutathione, in Lung (PMID 33410021)
- [[sodium arsenite results in increased abundance of Arsenic] which affects glutathione metabolic process] which results in decreased abundance of Glutathione, in Liver (PMID 31350662)
- [[sodium arsenite results in increased abundance of Arsenic] which affects glutathione metabolic process] which results in decreased abundance of Glutathione, in Kidney (PMID 31350662)
- [[sodium arsenite results in increased abundance of Arsenic] which affects glutathione metabolic process] which results in decreased abundance of Glutathione, in Colon (PMID 38881217)
- [[sodium arsenite results in increased abundance of Arsenic] which affects glutathione metabolic process] which results in decreased abundance of Glutathione, in Tissues (PMID 37879473)
- [[sodium arsenite results in increased abundance of Arsenic] which co-treated with biochanin A] affects glutathione metabolic process, in Kidney (PMID 33410021)
- [[sodium arsenite results in increased abundance of Arsenic] which co-treated with biochanin A] affects glutathione metabolic process, in Liver (PMID 33410021)
- [[sodium arsenite results in increased abundance of Arsenic] which co-treated with biochanin A] affects glutathione metabolic process, in Brain (PMID 33410021)
- [[[sodium arsenite results in increased abundance of Arsenic] which co-treated with biochanin A] affects glutathione metabolic process] which affects the abundance of Glutathione, in Liver (PMID 33410021)
- [[[sodium arsenite results in increased abundance of Arsenic] which co-treated with biochanin A] affects glutathione metabolic process] which results in increased abundance of Glutathione, in Kidney (PMID 33410021)
- [[[sodium arsenite results in increased abundance of Arsenic] which co-treated with biochanin A] affects glutathione metabolic process] which results in increased abundance of Glutathione, in Brain (PMID 33410021)
- [[sodium arsenite results in increased abundance of Arsenic] which co-treated with epigallocatechin gallate] affects glutathione metabolic process, in Liver (PMID 33410021)
- [[sodium arsenite results in increased abundance of Arsenic] which co-treated with epigallocatechin gallate] affects glutathione metabolic process, in Kidney (PMID 33410021)
- [[sodium arsenite results in increased abundance of Arsenic] which co-treated with epigallocatechin gallate] affects glutathione metabolic process, in Testis (PMID 33410021)
- [[sodium arsenite results in increased abundance of Arsenic] which co-treated with epigallocatechin gallate] affects glutathione metabolic process, in Brain (PMID 33410021)
- [[[sodium arsenite results in increased abundance of Arsenic] which co-treated with epigallocatechin gallate] affects glutathione metabolic process] which results in increased abundance of Glutathione, in Liver (PMID 33410021)
- [[[sodium arsenite results in increased abundance of Arsenic] which co-treated with epigallocatechin gallate] affects glutathione metabolic process] which results in increased abundance of Glutathione, in Kidney (PMID 33410021)
- [[[sodium arsenite results in increased abundance of Arsenic] which co-treated with epigallocatechin gallate] affects glutathione metabolic process] which results in increased abundance of Glutathione, in Testis (PMID 33410021)
- [[[sodium arsenite results in increased abundance of Arsenic] which co-treated with epigallocatechin gallate] affects glutathione metabolic process] which results in increased abundance of Glutathione, in Brain (PMID 33410021)
- [[sodium arsenite results in increased abundance of Arsenic] which co-treated with Phloretin] affects glutathione metabolic process, in Kidney (PMID 33410021)
- [[sodium arsenite results in increased abundance of Arsenic] which co-treated with Phloretin] affects glutathione metabolic process, in Brain (PMID 33410021)
- [[[sodium arsenite results in increased abundance of Arsenic] which co-treated with Phloretin] affects glutathione metabolic process] which affects the abundance of Glutathione, in Kidney (PMID 33410021)
- [[[sodium arsenite results in increased abundance of Arsenic] which co-treated with Phloretin] affects glutathione metabolic process] which results in increased abundance of Glutathione, in Brain (PMID 33410021)
- sodium arsenite results in increased glutathione metabolic process, in Liver (PMID 25367288)
- [sodium arsenite results in increased glutathione metabolic process] which results in decreased abundance of Glutathione, in Liver (PMID 25367288, 36087182)
- [sodium arsenite results in increased glutathione metabolic process] which results in increased abundance of Malondialdehyde, in Liver (PMID 36087182)
- Betaine inhibits the reaction [sodium arsenite results in decreased glutathione peroxidase activity], in Liver (PMID 36087182)
- Catechin inhibits the reaction [sodium arsenite results in decreased glutathione peroxidase activity], in Liver (PMID 39182636)
- Chlorogenic Acid inhibits the reaction [sodium arsenite results in decreased glutathione peroxidase activity], in Testis (PMID 33242462)
- Curcumin inhibits the reaction [sodium arsenite results in decreased glutathione peroxidase activity], in 3T3 Cells (PMID 30934151)
- ferulic acid inhibits the reaction [sodium arsenite results in decreased glutathione peroxidase activity], in Liver (PMID 37393015)
- Glutathione inhibits the reaction [[sodium arsenite results in increased abundance of Arsenic] which results in decreased glutathione peroxidase activity], in Serum (PMID 36689145)
- Melatonin inhibits the reaction [sodium arsenite results in decreased glutathione peroxidase activity], in Kidney (PMID 29763682)
- protocatechuic acid inhibits the reaction [sodium arsenite results in decreased glutathione peroxidase activity], in Brain (PMID 33497687)
- salvin inhibits the reaction [sodium arsenite results in decreased glutathione peroxidase activity], in Hepatocytes, Cells, Cultured (PMID 29854073)
- salvin inhibits the reaction [sodium arsenite results in decreased glutathione peroxidase activity], in Liver (PMID 29854073)
- sodium arsenite inhibits the reaction [Curcumin results in increased glutathione peroxidase activity], in 3T3 Cells (PMID 30934151)
- sodium arsenite results in decreased glutathione peroxidase activity, in Brain (PMID 33497687)
- sodium arsenite results in decreased glutathione peroxidase activity, in Liver (PMID 29854073, 36087182, 37393015)
- sodium arsenite results in decreased glutathione peroxidase activity, in Spleen (PMID 26371860)
- sodium arsenite results in decreased glutathione peroxidase activity, in Kidney (PMID 29763682)
- sodium arsenite results in decreased glutathione peroxidase activity, in Testis (PMID 33242462)
- sodium arsenite results in decreased glutathione peroxidase activity, in Hepatocytes, Cells, Cultured (PMID 29854073)
- sodium arsenite results in decreased glutathione peroxidase activity, in 3T3 Cells (PMID 30934151)
- sodium arsenite results in decreased glutathione peroxidase activity, in Leydig Cells, Cell Line (PMID 30207182)
- sodium arsenite results in decreased glutathione peroxidase activity, in Sertoli Cells, Cell Line (PMID 30207182)
- [sodium arsenite results in increased abundance of Arsenic] promotes the reaction [[Sodium Fluoride results in increased abundance of Fluorides] which results in decreased glutathione peroxidase activity], in Leydig Cells, Cell Line (PMID 35714946)
- [sodium arsenite results in increased abundance of Arsenic] promotes the reaction [[Sodium Fluoride results in increased abundance of Fluorides] which results in decreased glutathione peroxidase activity], in Sertoli Cells, Cell Line (PMID 35714946)
- [sodium arsenite results in increased abundance of Arsenic] which results in decreased glutathione peroxidase activity, in Leydig Cells, Cell Line (PMID 35714946)
- [sodium arsenite results in increased abundance of Arsenic] which results in decreased glutathione peroxidase activity, in Sertoli Cells, Cell Line (PMID 35714946)
- [sodium arsenite results in increased abundance of Arsenic] which results in decreased glutathione peroxidase activity, in Serum (PMID 36689145)
- [Sodium Fluoride results in increased abundance of Fluorides] promotes the reaction [[sodium arsenite results in increased abundance of Arsenic] which results in decreased glutathione peroxidase activity], in Leydig Cells, Cell Line (PMID 35714946)
- [Sodium Fluoride results in increased abundance of Fluorides] promotes the reaction [[sodium arsenite results in increased abundance of Arsenic] which results in decreased glutathione peroxidase activity], in Sertoli Cells, Cell Line (PMID 35714946)
- biochanin A inhibits the reaction [[sodium arsenite results in increased abundance of Arsenic] which results in decreased glutathione transferase activity], in Kidney (PMID 33410021)
- coenzyme Q10 inhibits the reaction [[sodium arsenite co-treated with Potassium Dichromate] results in decreased glutathione transferase activity], in Liver (PMID 39177155)
- Curcumin inhibits the reaction [sodium arsenite results in decreased glutathione transferase activity], in 3T3 Cells (PMID 30934151)
- epigallocatechin gallate inhibits the reaction [[sodium arsenite results in increased abundance of Arsenic] which results in decreased glutathione transferase activity], in Kidney (PMID 31350662, 33410021)
- epigallocatechin gallate inhibits the reaction [[sodium arsenite results in increased abundance of Arsenic] which results in decreased glutathione transferase activity], in Liver (PMID 31350662)
- Melatonin inhibits the reaction [sodium arsenite results in decreased glutathione transferase activity], in Kidney (PMID 29763682)
- [Phloretin co-treated with biochanin A co-treated with coenzyme Q10] inhibits the reaction [[sodium arsenite co-treated with Potassium Dichromate] results in decreased glutathione transferase activity], in Liver (PMID 39177155)
